Organism: Desulfovibrio vulgaris str. Miyazaki F
Source: RegPrecise 3
Regulator type: Transcription factor
Size: 3 genes in 1 operons
Method: comparative genomics reconstruction; positions are relative to the first gene's start codon

Regulated operons:
Operon DvMF_1693-DvMF_1694-ohcC
  Sites: CAGCATGGCGCAACATGTGC at -235 (score 4.8); CCATATGTCGCATCATATGC at -204 (score 5.4)
  DvMF_1693: iron-sulfur cluster-binding protein
  DvMF_1694: cytochrome c family protein
  ohcC (DvMF_1695): Cytochrome B561

Regulon: OhcR regulon
Biological process: Energy metabolism
Regulator family: Fis
Regulator locus tag: DvMF_1692
Regulog: OhcR - Desulfovibrionales
